EC 3.5.99.16: deacetylipecoside synthase

Reaction catalysed:
- deacetylipecoside + H2O = secologanin + dopamine
Comments:
- The enzyme from the leaves of Alangium lamarckii differs in enantiomeric specificity from EC 3.5.99.15.
- The product is rapidly converted to demethylalangiside.
- Formerly EC 4.3.3.4.
Class: Hydrolases (EC 3.-.-.-) > Acting on carbon-nitrogen bonds, other than peptide bonds (EC 3.5.-.-) > In other compounds (EC 3.5.99.-)
Rhea reactions: deacetylipecoside + H2O = secologanin + dopamine (RHEA:12296)
